MIR892C (Homo sapiens): relations recorded in Comparative Toxicogenomics Database

MIR892C is affected by Lactic Acid [PMID 30851411].